XAV939 (part 2 of 3)
Homo sapiens, Comparative Toxicogenomics Database, MeSH C544261

- [[ascorbate-2-phosphate co-treated with Chir 99021 co-treated with XAV939 co-treated with BMP4 protein] co-treated with [INHBA protein binds to INHBA protein]] results in increased expression of LUM mRNA (PMID 34480604)
- [[ascorbate-2-phosphate co-treated with Chir 99021 co-treated with XAV939 co-treated with BMP4 protein] co-treated with [INHBA protein binds to INHBA protein]] results in increased expression of MAFG mRNA (PMID 34480604)
- [[ascorbate-2-phosphate co-treated with Chir 99021 co-treated with XAV939 co-treated with BMP4 protein] co-treated with [INHBA protein binds to INHBA protein]] results in increased expression of MLIP mRNA (PMID 34480604)
- [[ascorbate-2-phosphate co-treated with Chir 99021 co-treated with XAV939 co-treated with BMP4 protein] co-treated with [INHBA protein binds to INHBA protein]] results in increased expression of MMP1 mRNA (PMID 34480604)
- [[ascorbate-2-phosphate co-treated with Chir 99021 co-treated with XAV939 co-treated with BMP4 protein] co-treated with [INHBA protein binds to INHBA protein]] results in increased expression of MPZL1 mRNA (PMID 34480604)
- [[ascorbate-2-phosphate co-treated with Chir 99021 co-treated with XAV939 co-treated with BMP4 protein] co-treated with [INHBA protein binds to INHBA protein]] results in increased expression of MYL4 mRNA (PMID 34480604)
- [[ascorbate-2-phosphate co-treated with Chir 99021 co-treated with XAV939 co-treated with BMP4 protein] co-treated with [INHBA protein binds to INHBA protein]] results in increased expression of NEUROG2 mRNA (PMID 34480604)
- [[ascorbate-2-phosphate co-treated with Chir 99021 co-treated with XAV939 co-treated with BMP4 protein] co-treated with [INHBA protein binds to INHBA protein]] results in increased expression of NQO1 mRNA (PMID 34480604)
- [[ascorbate-2-phosphate co-treated with Chir 99021 co-treated with XAV939 co-treated with BMP4 protein] co-treated with [INHBA protein binds to INHBA protein]] results in increased expression of NR2F1 mRNA (PMID 34480604)
- [[ascorbate-2-phosphate co-treated with Chir 99021 co-treated with XAV939 co-treated with BMP4 protein] co-treated with [INHBA protein binds to INHBA protein]] results in increased expression of NR2F2 mRNA (PMID 34480604)
- [[ascorbate-2-phosphate co-treated with Chir 99021 co-treated with XAV939 co-treated with BMP4 protein] co-treated with [INHBA protein binds to INHBA protein]] results in increased expression of OLIG2 mRNA (PMID 34480604)
- [[ascorbate-2-phosphate co-treated with Chir 99021 co-treated with XAV939 co-treated with BMP4 protein] co-treated with [INHBA protein binds to INHBA protein]] results in increased expression of PDE1A mRNA (PMID 34480604)
- [[ascorbate-2-phosphate co-treated with Chir 99021 co-treated with XAV939 co-treated with BMP4 protein] co-treated with [INHBA protein binds to INHBA protein]] results in increased expression of PLN mRNA (PMID 34480604)
- [[ascorbate-2-phosphate co-treated with Chir 99021 co-treated with XAV939 co-treated with BMP4 protein] co-treated with [INHBA protein binds to INHBA protein]] results in increased expression of RARA mRNA (PMID 34480604)
- [[ascorbate-2-phosphate co-treated with Chir 99021 co-treated with XAV939 co-treated with BMP4 protein] co-treated with [INHBA protein binds to INHBA protein]] results in increased expression of RBM20 mRNA (PMID 34480604)
- [[ascorbate-2-phosphate co-treated with Chir 99021 co-treated with XAV939 co-treated with BMP4 protein] co-treated with [INHBA protein binds to INHBA protein]] results in increased expression of RRAD mRNA (PMID 34480604)
- [[ascorbate-2-phosphate co-treated with Chir 99021 co-treated with XAV939 co-treated with BMP4 protein] co-treated with [INHBA protein binds to INHBA protein]] results in increased expression of SCARB1 mRNA (PMID 34480604)
- [[ascorbate-2-phosphate co-treated with Chir 99021 co-treated with XAV939 co-treated with BMP4 protein] co-treated with [INHBA protein binds to INHBA protein]] results in increased expression of SCN2A mRNA (PMID 34480604)
- [[ascorbate-2-phosphate co-treated with Chir 99021 co-treated with XAV939 co-treated with BMP4 protein] co-treated with [INHBA protein binds to INHBA protein]] results in increased expression of SEMA3C mRNA (PMID 34480604)
- [[ascorbate-2-phosphate co-treated with Chir 99021 co-treated with XAV939 co-treated with BMP4 protein] co-treated with [INHBA protein binds to INHBA protein]] results in increased expression of SERPINA1 mRNA (PMID 34480604)
- [[ascorbate-2-phosphate co-treated with Chir 99021 co-treated with XAV939 co-treated with BMP4 protein] co-treated with [INHBA protein binds to INHBA protein]] results in increased expression of SH3BP5 mRNA (PMID 34480604)
- [[ascorbate-2-phosphate co-treated with Chir 99021 co-treated with XAV939 co-treated with BMP4 protein] co-treated with [INHBA protein binds to INHBA protein]] results in increased expression of SLCO2B1 mRNA (PMID 34480604)
- [[ascorbate-2-phosphate co-treated with Chir 99021 co-treated with XAV939 co-treated with BMP4 protein] co-treated with [INHBA protein binds to INHBA protein]] results in increased expression of SQSTM1 mRNA (PMID 34480604)
- [[ascorbate-2-phosphate co-treated with Chir 99021 co-treated with XAV939 co-treated with BMP4 protein] co-treated with [INHBA protein binds to INHBA protein]] results in increased expression of TBX2 mRNA (PMID 34480604)
- [[ascorbate-2-phosphate co-treated with Chir 99021 co-treated with XAV939 co-treated with BMP4 protein] co-treated with [INHBA protein binds to INHBA protein]] results in increased expression of TFAP2A mRNA (PMID 34480604)
- [[ascorbate-2-phosphate co-treated with Chir 99021 co-treated with XAV939 co-treated with BMP4 protein] co-treated with [INHBA protein binds to INHBA protein]] results in increased expression of TFAP2B mRNA (PMID 34480604)
- [[ascorbate-2-phosphate co-treated with Chir 99021 co-treated with XAV939 co-treated with BMP4 protein] co-treated with [INHBA protein binds to INHBA protein]] results in increased expression of TF mRNA (PMID 34480604)
- [[ascorbate-2-phosphate co-treated with Chir 99021 co-treated with XAV939 co-treated with BMP4 protein] co-treated with [INHBA protein binds to INHBA protein]] results in increased expression of TM4SF4 mRNA (PMID 34480604)
- [[ascorbate-2-phosphate co-treated with Chir 99021 co-treated with XAV939 co-treated with BMP4 protein] co-treated with [INHBA protein binds to INHBA protein]] results in increased expression of TTR mRNA (PMID 34480604)
- [[ascorbate-2-phosphate co-treated with Chir 99021 co-treated with XAV939 co-treated with BMP4 protein] co-treated with [INHBA protein binds to INHBA protein]] results in increased expression of TXNRD1 mRNA (PMID 34480604)
- [[ascorbate-2-phosphate co-treated with Chir 99021 co-treated with XAV939 co-treated with BMP4 protein] co-treated with [INHBA protein binds to INHBA protein]] results in increased expression of UGT2A3 mRNA (PMID 34480604)
- [[ascorbate-2-phosphate co-treated with Chir 99021 co-treated with XAV939 co-treated with BMP4 protein] co-treated with [INHBA protein binds to INHBA protein]] results in increased expression of VCAM1 mRNA (PMID 34480604)
- [[ascorbate-2-phosphate co-treated with Chir 99021 co-treated with XAV939 co-treated with BMP4 protein] co-treated with [INHBA protein binds to INHBA protein]] results in increased expression of VGLL1 mRNA (PMID 34480604)
- [[ascorbate-2-phosphate co-treated with Chir 99021 co-treated with XAV939 co-treated with BMP4 protein] co-treated with [INHBA protein binds to INHBA protein]] results in increased expression of VTN mRNA (PMID 34480604)
- [[ascorbate-2-phosphate co-treated with Chir 99021 co-treated with XAV939 co-treated with BMP4 protein] co-treated with [INHBA protein binds to INHBA protein]] results in increased expression of ZFAND2A mRNA (PMID 34480604)
- [[Ascorbic Acid co-treated with Chir 99021 co-treated with XAV939 co-treated with BMP4 protein co-treated with FGF1 protein co-treated with WNT3A protein co-treated with HGF protein] co-treated with [INHBA protein binds to INHBA protein]] results in decreased expression of CDC20 mRNA (PMID 34480604)
- [[Ascorbic Acid co-treated with Chir 99021 co-treated with XAV939 co-treated with BMP4 protein co-treated with FGF1 protein co-treated with WNT3A protein co-treated with HGF protein] co-treated with [INHBA protein binds to INHBA protein]] results in decreased expression of CYP24A1 mRNA (PMID 34480604)
- [[Ascorbic Acid co-treated with Chir 99021 co-treated with XAV939 co-treated with BMP4 protein co-treated with FGF1 protein co-treated with WNT3A protein co-treated with HGF protein] co-treated with [INHBA protein binds to INHBA protein]] results in decreased expression of DCX mRNA (PMID 34480604)
- [[Ascorbic Acid co-treated with Chir 99021 co-treated with XAV939 co-treated with BMP4 protein co-treated with FGF1 protein co-treated with WNT3A protein co-treated with HGF protein] co-treated with [INHBA protein binds to INHBA protein]] results in decreased expression of ECSCR mRNA (PMID 34480604)
- [[Ascorbic Acid co-treated with Chir 99021 co-treated with XAV939 co-treated with BMP4 protein co-treated with FGF1 protein co-treated with WNT3A protein co-treated with HGF protein] co-treated with [INHBA protein binds to INHBA protein]] results in decreased expression of ELAVL3 mRNA (PMID 34480604)
- [[Ascorbic Acid co-treated with Chir 99021 co-treated with XAV939 co-treated with BMP4 protein co-treated with FGF1 protein co-treated with WNT3A protein co-treated with HGF protein] co-treated with [INHBA protein binds to INHBA protein]] results in decreased expression of ELAVL4 mRNA (PMID 34480604)
- [[Ascorbic Acid co-treated with Chir 99021 co-treated with XAV939 co-treated with BMP4 protein co-treated with FGF1 protein co-treated with WNT3A protein co-treated with HGF protein] co-treated with [INHBA protein binds to INHBA protein]] results in decreased expression of EMX2 mRNA (PMID 34480604)
- [[Ascorbic Acid co-treated with Chir 99021 co-treated with XAV939 co-treated with BMP4 protein co-treated with FGF1 protein co-treated with WNT3A protein co-treated with HGF protein] co-treated with [INHBA protein binds to INHBA protein]] results in decreased expression of ESRG mRNA (PMID 34480604)
- [[Ascorbic Acid co-treated with Chir 99021 co-treated with XAV939 co-treated with BMP4 protein co-treated with FGF1 protein co-treated with WNT3A protein co-treated with HGF protein] co-treated with [INHBA protein binds to INHBA protein]] results in decreased expression of FAH mRNA (PMID 34480604)
- [[Ascorbic Acid co-treated with Chir 99021 co-treated with XAV939 co-treated with BMP4 protein co-treated with FGF1 protein co-treated with WNT3A protein co-treated with HGF protein] co-treated with [INHBA protein binds to INHBA protein]] results in decreased expression of FLT1 mRNA (PMID 34480604)
- [[Ascorbic Acid co-treated with Chir 99021 co-treated with XAV939 co-treated with BMP4 protein co-treated with FGF1 protein co-treated with WNT3A protein co-treated with HGF protein] co-treated with [INHBA protein binds to INHBA protein]] results in decreased expression of FOXD3 mRNA (PMID 34480604)
- [[Ascorbic Acid co-treated with Chir 99021 co-treated with XAV939 co-treated with BMP4 protein co-treated with FGF1 protein co-treated with WNT3A protein co-treated with HGF protein] co-treated with [INHBA protein binds to INHBA protein]] results in decreased expression of FOXG1 mRNA (PMID 34480604)
- [[Ascorbic Acid co-treated with Chir 99021 co-treated with XAV939 co-treated with BMP4 protein co-treated with FGF1 protein co-treated with WNT3A protein co-treated with HGF protein] co-treated with [INHBA protein binds to INHBA protein]] results in decreased expression of GSTP1 mRNA (PMID 34480604)
- [[Ascorbic Acid co-treated with Chir 99021 co-treated with XAV939 co-treated with BMP4 protein co-treated with FGF1 protein co-treated with WNT3A protein co-treated with HGF protein] co-treated with [INHBA protein binds to INHBA protein]] results in decreased expression of H2BC14 mRNA (PMID 34480604)
- [[Ascorbic Acid co-treated with Chir 99021 co-treated with XAV939 co-treated with BMP4 protein co-treated with FGF1 protein co-treated with WNT3A protein co-treated with HGF protein] co-treated with [INHBA protein binds to INHBA protein]] results in decreased expression of HES5 mRNA (PMID 34480604)
- [[Ascorbic Acid co-treated with Chir 99021 co-treated with XAV939 co-treated with BMP4 protein co-treated with FGF1 protein co-treated with WNT3A protein co-treated with HGF protein] co-treated with [INHBA protein binds to INHBA protein]] results in decreased expression of KEAP1 mRNA (PMID 34480604)
- [[Ascorbic Acid co-treated with Chir 99021 co-treated with XAV939 co-treated with BMP4 protein co-treated with FGF1 protein co-treated with WNT3A protein co-treated with HGF protein] co-treated with [INHBA protein binds to INHBA protein]] results in decreased expression of LCK mRNA (PMID 34480604)
- [[Ascorbic Acid co-treated with Chir 99021 co-treated with XAV939 co-treated with BMP4 protein co-treated with FGF1 protein co-treated with WNT3A protein co-treated with HGF protein] co-treated with [INHBA protein binds to INHBA protein]] results in decreased expression of MAFG mRNA (PMID 34480604)
- [[Ascorbic Acid co-treated with Chir 99021 co-treated with XAV939 co-treated with BMP4 protein co-treated with FGF1 protein co-treated with WNT3A protein co-treated with HGF protein] co-treated with [INHBA protein binds to INHBA protein]] results in decreased expression of OLIG2 mRNA (PMID 34480604)
- [[Ascorbic Acid co-treated with Chir 99021 co-treated with XAV939 co-treated with BMP4 protein co-treated with FGF1 protein co-treated with WNT3A protein co-treated with HGF protein] co-treated with [INHBA protein binds to INHBA protein]] results in decreased expression of OTX2 mRNA (PMID 34480604)
- [[Ascorbic Acid co-treated with Chir 99021 co-treated with XAV939 co-treated with BMP4 protein co-treated with FGF1 protein co-treated with WNT3A protein co-treated with HGF protein] co-treated with [INHBA protein binds to INHBA protein]] results in decreased expression of POU5F1 mRNA (PMID 34480604)
- [[Ascorbic Acid co-treated with Chir 99021 co-treated with XAV939 co-treated with BMP4 protein co-treated with FGF1 protein co-treated with WNT3A protein co-treated with HGF protein] co-treated with [INHBA protein binds to INHBA protein]] results in decreased expression of SFRP2 mRNA (PMID 34480604)
- [[Ascorbic Acid co-treated with Chir 99021 co-treated with XAV939 co-treated with BMP4 protein co-treated with FGF1 protein co-treated with WNT3A protein co-treated with HGF protein] co-treated with [INHBA protein binds to INHBA protein]] results in decreased expression of SH3BP5 mRNA (PMID 34480604)
- [[Ascorbic Acid co-treated with Chir 99021 co-treated with XAV939 co-treated with BMP4 protein co-treated with FGF1 protein co-treated with WNT3A protein co-treated with HGF protein] co-treated with [INHBA protein binds to INHBA protein]] results in decreased expression of SOX1 mRNA (PMID 34480604)
- [[Ascorbic Acid co-treated with Chir 99021 co-treated with XAV939 co-treated with BMP4 protein co-treated with FGF1 protein co-treated with WNT3A protein co-treated with HGF protein] co-treated with [INHBA protein binds to INHBA protein]] results in decreased expression of SOX2 mRNA (PMID 34480604)
- [[Ascorbic Acid co-treated with Chir 99021 co-treated with XAV939 co-treated with BMP4 protein co-treated with FGF1 protein co-treated with WNT3A protein co-treated with HGF protein] co-treated with [INHBA protein binds to INHBA protein]] results in decreased expression of SPTSSB mRNA (PMID 34480604)
- [[Ascorbic Acid co-treated with Chir 99021 co-treated with XAV939 co-treated with BMP4 protein co-treated with FGF1 protein co-treated with WNT3A protein co-treated with HGF protein] co-treated with [INHBA protein binds to INHBA protein]] results in decreased expression of SRXN1 mRNA (PMID 34480604)
- [[Ascorbic Acid co-treated with Chir 99021 co-treated with XAV939 co-treated with BMP4 protein co-treated with FGF1 protein co-treated with WNT3A protein co-treated with HGF protein] co-treated with [INHBA protein binds to INHBA protein]] results in decreased expression of STMN2 mRNA (PMID 34480604)
- [[Ascorbic Acid co-treated with Chir 99021 co-treated with XAV939 co-treated with BMP4 protein co-treated with FGF1 protein co-treated with WNT3A protein co-treated with HGF protein] co-treated with [INHBA protein binds to INHBA protein]] results in increased expression of BMP5 mRNA (PMID 34480604)
- [[Ascorbic Acid co-treated with Chir 99021 co-treated with XAV939 co-treated with BMP4 protein co-treated with FGF1 protein co-treated with WNT3A protein co-treated with HGF protein] co-treated with [INHBA protein binds to INHBA protein]] results in increased expression of CDH10 mRNA (PMID 34480604)
- [[Ascorbic Acid co-treated with Chir 99021 co-treated with XAV939 co-treated with BMP4 protein co-treated with FGF1 protein co-treated with WNT3A protein co-treated with HGF protein] co-treated with [INHBA protein binds to INHBA protein]] results in increased expression of CEACAM6 mRNA (PMID 34480604)
- [[Ascorbic Acid co-treated with Chir 99021 co-treated with XAV939 co-treated with BMP4 protein co-treated with FGF1 protein co-treated with WNT3A protein co-treated with HGF protein] co-treated with [INHBA protein binds to INHBA protein]] results in increased expression of CIDEC mRNA (PMID 34480604)
- [[Ascorbic Acid co-treated with Chir 99021 co-treated with XAV939 co-treated with BMP4 protein co-treated with FGF1 protein co-treated with WNT3A protein co-treated with HGF protein] co-treated with [INHBA protein binds to INHBA protein]] results in increased expression of COL3A1 mRNA (PMID 34480604)
- [[Ascorbic Acid co-treated with Chir 99021 co-treated with XAV939 co-treated with BMP4 protein co-treated with FGF1 protein co-treated with WNT3A protein co-treated with HGF protein] co-treated with [INHBA protein binds to INHBA protein]] results in increased expression of CRYAB mRNA (PMID 34480604)
- [[Ascorbic Acid co-treated with Chir 99021 co-treated with XAV939 co-treated with BMP4 protein co-treated with FGF1 protein co-treated with WNT3A protein co-treated with HGF protein] co-treated with [INHBA protein binds to INHBA protein]] results in increased expression of CYP26B1 mRNA (PMID 34480604)
- [[Ascorbic Acid co-treated with Chir 99021 co-treated with XAV939 co-treated with BMP4 protein co-treated with FGF1 protein co-treated with WNT3A protein co-treated with HGF protein] co-treated with [INHBA protein binds to INHBA protein]] results in increased expression of CYP3A5 mRNA (PMID 34480604)
- [[Ascorbic Acid co-treated with Chir 99021 co-treated with XAV939 co-treated with BMP4 protein co-treated with FGF1 protein co-treated with WNT3A protein co-treated with HGF protein] co-treated with [INHBA protein binds to INHBA protein]] results in increased expression of DCC mRNA (PMID 34480604)
- [[Ascorbic Acid co-treated with Chir 99021 co-treated with XAV939 co-treated with BMP4 protein co-treated with FGF1 protein co-treated with WNT3A protein co-treated with HGF protein] co-treated with [INHBA protein binds to INHBA protein]] results in increased expression of DCN mRNA (PMID 34480604)
- [[Ascorbic Acid co-treated with Chir 99021 co-treated with XAV939 co-treated with BMP4 protein co-treated with FGF1 protein co-treated with WNT3A protein co-treated with HGF protein] co-treated with [INHBA protein binds to INHBA protein]] results in increased expression of DHRS9 mRNA (PMID 34480604)
- [[Ascorbic Acid co-treated with Chir 99021 co-treated with XAV939 co-treated with BMP4 protein co-treated with FGF1 protein co-treated with WNT3A protein co-treated with HGF protein] co-treated with [INHBA protein binds to INHBA protein]] results in increased expression of DNAJB1 mRNA (PMID 34480604)
- [[Ascorbic Acid co-treated with Chir 99021 co-treated with XAV939 co-treated with BMP4 protein co-treated with FGF1 protein co-treated with WNT3A protein co-treated with HGF protein] co-treated with [INHBA protein binds to INHBA protein]] results in increased expression of EBF3 mRNA (PMID 34480604)
- [[Ascorbic Acid co-treated with Chir 99021 co-treated with XAV939 co-treated with BMP4 protein co-treated with FGF1 protein co-treated with WNT3A protein co-treated with HGF protein] co-treated with [INHBA protein binds to INHBA protein]] results in increased expression of EGLN3 mRNA (PMID 34480604)
- [[Ascorbic Acid co-treated with Chir 99021 co-treated with XAV939 co-treated with BMP4 protein co-treated with FGF1 protein co-treated with WNT3A protein co-treated with HGF protein] co-treated with [INHBA protein binds to INHBA protein]] results in increased expression of FABP1 mRNA (PMID 34480604)
- [[Ascorbic Acid co-treated with Chir 99021 co-treated with XAV939 co-treated with BMP4 protein co-treated with FGF1 protein co-treated with WNT3A protein co-treated with HGF protein] co-treated with [INHBA protein binds to INHBA protein]] results in increased expression of FBXO32 mRNA (PMID 34480604)
- [[Ascorbic Acid co-treated with Chir 99021 co-treated with XAV939 co-treated with BMP4 protein co-treated with FGF1 protein co-treated with WNT3A protein co-treated with HGF protein] co-treated with [INHBA protein binds to INHBA protein]] results in increased expression of FGB mRNA (PMID 34480604)
- [[Ascorbic Acid co-treated with Chir 99021 co-treated with XAV939 co-treated with BMP4 protein co-treated with FGF1 protein co-treated with WNT3A protein co-treated with HGF protein] co-treated with [INHBA protein binds to INHBA protein]] results in increased expression of FGF7 mRNA (PMID 34480604)
- [[Ascorbic Acid co-treated with Chir 99021 co-treated with XAV939 co-treated with BMP4 protein co-treated with FGF1 protein co-treated with WNT3A protein co-treated with HGF protein] co-treated with [INHBA protein binds to INHBA protein]] results in increased expression of FGG mRNA (PMID 34480604)
- [[Ascorbic Acid co-treated with Chir 99021 co-treated with XAV939 co-treated with BMP4 protein co-treated with FGF1 protein co-treated with WNT3A protein co-treated with HGF protein] co-treated with [INHBA protein binds to INHBA protein]] results in increased expression of FLRT3 mRNA (PMID 34480604)
- [[Ascorbic Acid co-treated with Chir 99021 co-treated with XAV939 co-treated with BMP4 protein co-treated with FGF1 protein co-treated with WNT3A protein co-treated with HGF protein] co-treated with [INHBA protein binds to INHBA protein]] results in increased expression of GADD45A mRNA (PMID 34480604)
- [[Ascorbic Acid co-treated with Chir 99021 co-treated with XAV939 co-treated with BMP4 protein co-treated with FGF1 protein co-treated with WNT3A protein co-treated with HGF protein] co-treated with [INHBA protein binds to INHBA protein]] results in increased expression of GATA6 mRNA (PMID 34480604)
- [[Ascorbic Acid co-treated with Chir 99021 co-treated with XAV939 co-treated with BMP4 protein co-treated with FGF1 protein co-treated with WNT3A protein co-treated with HGF protein] co-treated with [INHBA protein binds to INHBA protein]] results in increased expression of GCLM mRNA (PMID 34480604)
